Reaction: L-rhamnulose 1-phosphate = (S)-lactaldehyde + dihydroxyacetone phosphate
Mass and charge balanced.

The same reaction in each source database:
- BiGG: Dihydroxyacetone phosphate + L-Lactaldehyde = L-Rhamnulose 1-phosphate
- KEGG: L-Rhamnulose 1-phosphate <=> Glycerone phosphate + (S)-Lactaldehyde
- MetaCyc: L-rhamnulose 1-phosphate <=> (S)-lactaldehyde + glycerone phosphate
- Rhea: L-rhamnulose 1-phosphate = (S)-lactaldehyde + dihydroxyacetone phosphate
- SABIO-RK: L-Rhamnulose 1-phosphate = Glycerone phosphate + L-Lactaldehyde
- ModelSEED: L-Rhamnulose 1-phosphate = Glycerone-phosphate + L-Lactaldehyde
- VMH: L-Rhamnulose 1-phosphate => (S)-lactaldehyde + Dihydroxyacetone phosphate

Names: Rhamnulose-1-phosphate aldolase; L-rhamnulose-1-phosphate lactaldehyde-lyase; L-Rhamnulose-1-phosphate lactaldehyde-lyase; L-rhamnulose 1-phosphate aldolase; L-rhamnulose-1-phosphate (S)-lactaldehyde-lyase (glycerone-phosphate-forming); L-rhamnulose-phosphate aldolase; R02263; rhamnulose phosphate aldolase; rhamnulose-1-phosphate aldolase
EC numbers: 4.1.2.19 (rhamnulose-1-phosphate aldolase)
Source identifiers: BiGG RMPA, KEGG R02263, MetaCyc RHAMNULPALDOL-RXN, Rhea 19689, SABIO-RK 2230, ModelSEED rxn01621, VMH RMPA
MetaNetX MNXR166038
